trans-1,4-Bis(2-chlorobenzaminomethyl)cyclohexane Dihydrochloride
organism not stated, Comparative Toxicogenomics Database, MeSH D001371

Trans-1,4-Bis(2-chlorobenzaminomethyl)cyclohexane Dihydrochloride results in decreased activity of protein:
- DHCR7 (PMID 26919959)
